A KEGG ortholog group

Functional classification:
KEGG Orthology (KO) > Not Included in Pathway or Brite > Unclassified: metabolism > Enzymes with EC numbers
Enzymes > 1. Oxidoreductases > 1.3  Acting on the CH-CH group of donors > 1.3.3  With oxygen as acceptor > 1.3.3.16  oxazoline dehydrogenase

Name of this ortholog: oxazoline/thiazoline dehydrogenase
KEGG ortholog K05897
Symbol: patGox
EC: 1.3.3.16

Cross-references:
COG: COG0778

References:
Bent AF et al. Structure of the cyanobactin oxidase ThcOx from Cyanothece sp. PCC 7425, the first structure to be solved at Diamond Light Source beamline I23 by means of S-SAD. Acta Crystallogr D Struct Biol 72:1174-1180 (2016) doi:10.1107/S2059798316015850
